IL4 (Homo sapiens): relations recorded in Comparative Toxicogenomics Database
Pathway Commons computed the links between genes from records about chemicals. Many just mean that two genes share a chemical or a treatment in the cited papers.

IL4 catalyses a step that follows the step catalysed by ACE [PMID 14738173, 19767084, 23688403]; ADRB2 [PMID 17369603, 19767084, 23688403]; AKR1C3 [PMID 20036328, 23688403]; ANXA1 [PMID 19767084, 21777521, 23688403]; CAT [PMID 10899936, 19767084, 23688403]; CGB3 [PMID 18555068, 23688403]; CGB5 [PMID 18555068, 23688403]; CGB8 [PMID 18555068, 23688403]; DUSP1 [PMID 19767084, 21911040, 23688403]; EGF [PMID 17805209, 19767084, 23688403]; F2 [PMID 10027849, 16293890, 23688403]; FGF20 [PMID 12360478, 19767084, 23688403]; GSTM2 [PMID 10905636, 19767084, 23688403]; GSTM3 [PMID 10905636, 19767084, 23688403]; HIF1A [PMID 19767084, 20042640, 23688403]; HMOX1 [PMID 19428335, 19767084, 22155307, 23688403]; HPGD [PMID 19584167, 19767084, 23688403]; IL10 [PMID 7582491, 12548226, 19767084, 23688403]; IL1A [PMID 8218930, 15167967, 19767084, 21513769, 23688403]; IL1B [PMID 1515551, 7582491, 9266823, 11229466, 11854442, 12512699 and 27 more]; NOS2 [PMID 19767084, 21147091, 23688403]; PDGFA [PMID 19201774, 19767084, 23688403]; PLA2G2A [PMID 10027849, 23688403]; PLD1 [PMID 17640750, 19767084, 23688403]; PLD2 [PMID 17640750, 19767084, 23688403].
IL4 catalyses a step that follows the step catalysed by PTGES [PMID 17369862, 19428335, 19767084, 20042640, 23688403]; PTGES2 [PMID 19767084, 23688403]; PTGS1 [PMID 10231640, 10718109, 14508638, 16894348, 17084486, 19751497 and 3 more]; PTGS2 [PMID 7575673, 8621535, 8662662, 9266823, 9705326, 10231640 and 56 more]; SIRT1 [PMID 19767084, 20844277, 23257246, 23688403]; SOD2 [PMID 14514642, 19767084, 23688403]; TBXAS1 [PMID 23688403]; TNF [PMID 1515551, 1993070, 9576062, 12743569, 15489888, 16492401 and 10 more]; VEGFA [PMID 19767084, 21681689, 23688403].
IL4 catalyses a step that precedes the step catalysed by AGT [PMID 12115740, 17666345]; CGA [PMID 12230500, 23071612]; CGB3 [PMID 12230500, 19541795]; CGB5 [PMID 12230500, 19541795]; CGB8 [PMID 12230500, 19541795]; IFNG [PMID 12115740, 28242320, 34352350]; IL1B [PMID 27634759]; INS [PMID 12115740, 20960276, 26364587]; LHB [PMID 12230500, 23071612]; MPO [PMID 12115740, 34085520]; NOS3 [PMID 12115740, 20562903]; TNF [PMID 12115740, 32613688].
IL4 changes the state of ARRB2 [PMID 12230500, 25191754]; ATP5PF [PMID 15949477, 27634759]; BAX [PMID 10620629]; BCL2 [PMID 17136320, 27634759]; BCL2L1 [PMID 10620629]; BID [PMID 12115740, 15126337, 19464277, 23660334, 27634759]; CARM1 [PMID 12230500, 20360387]; CASP3 [PMID 10222263, 12115740, 15126337, 19464277, 23660334, 26884717 and 1 more]; CASP7 [PMID 10222263, 12115740]; CCL17; CCL5 [PMID 12115740, 13678430]; CSF2; CXCL10 [PMID 12115740, 13678430]; CXCL8; CYCS [PMID 10222263, 10356289, 10358093, 12115740]; DISC1 [PMID 12230500, 16293762]; ESR1 [PMID 12230500, 20360387]; FCER2; GLP1R [PMID 12230500, 25191754]; GRK2 [PMID 12230500, 25191754]; GUCY1A1 [PMID 12115740]; GUCY1B1 [PMID 12115740]; HPRT1 [PMID 12115740, 22303861, 28454271]; HRH2 [PMID 12230500]; IDO1 [PMID 12115740, 16834326].
IL4 changes the state of IFNG [PMID 12115740, 13678430]; IL10 [PMID 12115740, 13678430]; IL17A [PMID 18453621]; IL1B [PMID 26091108]; IL2 [PMID 22429591, 27634759]; IL3 [PMID 10820229]; IL4R [PMID 8124718, 8624803, 11714803, 23124025]; IL5 [PMID 12115740, 13678430]; IL6 [PMID 10820229]; IL9 [PMID 10820229]; INHBA [PMID 12230500, 20074812]; JAK1 [PMID 8124718, 8624803, 11714803, 23124025]; MMP2 [PMID 11929863, 17561096, 27634759]; MT1A [PMID 10548558, 12115740]; NFKBIA [PMID 15698409, 23688403]; PARP1 [PMID 10811113, 12115740, 15126337, 16024610, 24100277, 27634759]; PDE4B [PMID 12230500, 16293762]; PRL [PMID 12230500, 20074812]; PRNP [PMID 19697239, 27634759]; PTK2 [PMID 9388267, 9706149, 9755104, 10811113, 10828028, 11861792 and 17 more]; RAP1B [PMID 12230500, 21693435]; STAT3 [PMID 7574495, 8816495, 23124025]; STAT6 [PMID 7544011, 7574495, 7760829, 8085155, 8602264, 8609418 and 10 more]; TFF1 [PMID 12230500, 20360387]; TK1 [PMID 12115740, 22303861, 28454271].
IL4 changes the state of TNF [PMID 12115740, 13678430]; TP53 [PMID 17136320, 22886373, 27634759].
IL4 controls consumption of HETE [PMID 11861792]; ethanol [PMID 12115740, 27634759]; leukotriene B4 [PMID 11861792].
IL4 controls expression of ALOX15 [PMID 11861792, 15869882, 21252155, 23124025]; BCL2 [PMID 8822937]; CASP1 [PMID 26091108]; CCL11; CCL17; CCL26; CCL5 [PMID 23688403]; CCR7 [PMID 18952292]; CD14; CD1A; CD44; CD80 [PMID 31958493]; CD83; CD86 [PMID 31958493, 37326882]; CHID1 [PMID 16357325]; CLDN1; CNR1 [PMID 17041005]; CXCL8 [PMID 15698409, 15869882, 23688403]; CYP1A1; CYSLTR1; DUOX1; DUOX2; FCER1A; FCER2; FLG.
IL4 controls expression of GATA3 [PMID 16434616]; H2AX; HRNR; IFNG; IGHE; IL13; IL17A [PMID 18453621]; IL1RN [PMID 8777273]; IL2; IL4R; IL5; IL6 [PMID 15869882]; IVL; LORICRIN; MIR146A [PMID 37326882]; MIR27A [PMID 37326882]; MUC1 [PMID 18952292]; MYC [PMID 8822937]; OPRM1 [PMID 16434616]; PDCD1LG2; PRKD1 [PMID 37182445]; PRKD2 [PMID 37182445]; PRKD3 [PMID 37182445]; RORC [PMID 18453621]; TFRC.
IL4 controls expression of TGM2 [PMID 27224998]; TJP1; TNF [PMID 15869882]; TP53 [PMID 8822937]; TSLP [PMID 23688403]; VCAM1.
IL4 controls production of 3',5'-cyclic AMP [PMID 12230500]; alpha-Artemisic acid [PMID 11861792]; nitric oxide [PMID 12115740]; reactive oxygen species [PMID 27634759].
IL4 has its expression controlled by IFNA1 [PMID 23962110]; IFNA13 [PMID 23962110]; NFATC2 [PMID 7749982, 8284217, 8674125, 10894164, 10970869, 11956291 and 5 more]; STAT5A [PMID 14614860, 15004274, 16434616]; TNF [PMID 18434080].
IL4 has its state changed by ABCB1 [PMID 16321374]; ABCC1 [PMID 12485947, 12504668, 15498506, 15561710, 15845416, 18214930 and 1 more]; ABCC2 [PMID 19159656, 23618096, 29681089]; ABCG2 [PMID 18214930, 20332504, 36094808, 37660740]; ACE [PMID 14738173, 15788148]; ADRB2 [PMID 15788148, 17369603]; AGTR1 [PMID 19159656, 23618096, 26599707]; AKR7A2 [PMID 18214930, 22001351]; ALDH1A1 [PMID 16872382, 27793605]; ALDH1A2 [PMID 10862743, 12547725, 16166285, 16368932, 16818722, 16872382 and 4 more]; ALDH1A3 [PMID 16207763, 16836633, 16872382, 17473173, 17526768, 18831967 and 1 more]; ANXA1 [PMID 15788148, 21777521]; APP [PMID 19159656, 23618096, 33971107]; ATP7B [PMID 18214930, 24368744]; BGN [PMID 18214930, 35234341]; BICD1 [PMID 19159656, 23618096, 31846791]; BMI1 [PMID 18214930, 21445297]; CAT [PMID 10899936, 15788148, 19159656, 23618096, 30477822]; CD36 [PMID 21075133, 35380827]; CDH13 [PMID 19159656, 23618096, 30476760]; CXCL8 [PMID 18214930, 28238931]; CYP1A1 [PMID 18214930, 19159656, 23618096, 29627601, 29681089, 35395335]; CYP1A2 [PMID 18214930, 19159656, 23618096, 29681089, 31102647]; CYP26A1 [PMID 16872382, 18059332]; CYP26B1 [PMID 16872382, 29379198].
IL4 has its state changed by CYP2B6 [PMID 19159656, 23618096, 29681089]; CYP2C19 [PMID 18214930, 19159656, 23618096, 29681089, 31102647]; CYP2C9 [PMID 12401345, 15155557, 24104198, 24246759, 25084468, 29555536 and 3 more]; CYP2D6 [PMID 18214930, 19159656, 23618096, 24246759, 29681089, 29777833 and 1 more]; CYP2E1 [PMID 10573527, 18214930]; CYP3A4 [PMID 18214930, 25451576, 27485346, 31102647]; CYP3A5 [PMID 18214930, 26302866]; DEK [PMID 18214930, 28558019]; DUSP1 [PMID 15788148, 21911040]; EGF [PMID 15788148, 17805209]; EPO [PMID 18214930, 22013135]; ESR1 [PMID 31689473, 36094808]; F2 [PMID 2125206, 17291400]; FGF20 [PMID 12360478, 15788148]; GCLC [PMID 11673643, 12504668, 16599007, 17724089, 18214930, 18556457 and 3 more]; GCLM [PMID 12975258, 17724089, 18214930, 32715377]; GEMIN4 [PMID 19159656, 23618096]; GRB14 [PMID 19159656, 23618096, 27281273]; GSK3B [PMID 18214930, 25246272]; GSS [PMID 18214930, 18487201]; GSTA1 [PMID 16890185, 18214930]; GSTM1 [PMID 18214930, 21925487, 25420021]; GSTM2 [PMID 10905636, 15788148]; GSTM3 [PMID 10905636, 15788148]; GSTP1 [PMID 19159656, 22228263, 23618096, 24117884, 24246759, 29777833 and 1 more].
IL4 has its state changed by HCAR2 [PMID 16386710, 16872382]; HCAR3 [PMID 16386710, 16872382]; HIF1A [PMID 15788148, 20042640]; HMOX1 [PMID 15602829, 15788148, 16872382, 18214930, 19428335, 21660147 and 1 more]; HPGD [PMID 15788148, 19584167]; IL10 [PMID 7582491, 12548226, 15788148]; IL1A [PMID 8218930, 10820229, 15167967, 15788148, 21513769]; IL1B [PMID 1515551, 7582491, 9266823, 10802230, 11229466, 11854442 and 27 more]; IL1F10 [PMID 19159656, 23618096, 31846791]; IL1RN [PMID 19159656, 23618096, 31846791]; IL6 [PMID 19159656, 23618096, 25133672, 26911440]; INS [PMID 18214930, 26739624]; KCNQ1 [PMID 19159656, 23618096, 27281273]; KEAP1 [PMID 18214930, 21972102]; KLF4 [PMID 18214930, 21833590]; MIR149 [PMID 19159656, 23618096, 34331613]; MPO [PMID 18214930, 31288001]; MT1A [PMID 22995156, 36094808]; MT2A [PMID 20303360, 21328412, 36094808]; MYC [PMID 12226097, 18214930]; NAT2 [PMID 19159656, 23618096, 29681089]; NFE2L2 [PMID 11287661, 18214930, 19608619, 20124447, 22546375, 24211276 and 3 more]; NNMT [PMID 18214930, 31909875]; NOS2 [PMID 15788148, 21147091]; NQO1 [PMID 18214930, 19608619, 21034357].
IL4 has its state changed by OTUB1 [PMID 18214930, 35234341]; PARK7 [PMID 18214930, 18331584]; PDGFA [PMID 15788148, 19201774]; PDGFRB [PMID 18214930, 29857117]; PLD1 [PMID 15788148, 17640750]; PLD2 [PMID 15788148, 17640750]; PON1 [PMID 18214930, 20079818]; PON3 [PMID 18214930, 20079818]; PPARG [PMID 16872382]; PRKAA2 [PMID 19159656, 23618096, 29753072]; PSEN1 [PMID 19159656, 23618096, 33971107]; PTGDS [PMID 16386710, 16872382]; PTGES [PMID 15788148, 17369862, 19428335, 20042640]; PTGES2 [PMID 15788148]; PTGS1 [PMID 10231640, 10718109, 14508638, 15788148, 16386710, 16872382 and 3 more]; PTGS2 [PMID 7575673, 8621535, 8662662, 9266823, 9705326, 10231640 and 54 more]; PTMA [PMID 18214930, 19442654]; PTPRD [PMID 19159656, 23618096, 27281273]; RARA [PMID 16872382]; RDH10 [PMID 16872382, 16982809]; RFK [PMID 18214930, 21308351]; SDR16C5 [PMID 16872382, 27793605]; SIRT1 [PMID 15788148, 20844277, 23257246]; SLC11A2 [PMID 12388109, 22562489, 28904291, 36094808]; SLC16A1 [PMID 11024006, 19023563].
IL4 has its state changed by SLC22A11 [PMID 11238116, 12388633, 20639259, 21075133]; SLC22A12 [PMID 20639259, 21075133]; SLC22A6 [PMID 11238116, 12388633, 15135802]; SLC22A7 [PMID 11238116, 12388633]; SLC22A9 [PMID 11238116, 12388633, 15135802]; SLC29A1 [PMID 9722937, 20185188]; SLC39A14 [PMID 28904291, 36094808]; SLC39A2 [PMID 18214930, 18385089]; SLC39A8 [PMID 22345571, 26102734, 34822840, 36094808]; SLC47A1 [PMID 27871888, 36094808]; SLC47A2 [PMID 27871888, 36094808]; SLC7A11 [PMID 18214930, 35234341]; SLCO1B1 [PMID 16479312, 18214930, 19159656, 23618096, 29681089]; SLCO1B3 [PMID 19159656, 23618096, 29681089]; SNCA [PMID 18214930, 27026137, 27424009]; SOD2 [PMID 14514642, 15130278, 15788148, 18214930, 19159656, 23618096 and 1 more]; TAB2 [PMID 19159656, 23618096]; TGFB1 [PMID 11260395, 14732287, 18214930, 34769192]; TNF [PMID 1515551, 1993070, 9535218, 9576062, 10802230, 12743569 and 15 more]; TP53 [PMID 12967322, 18214930]; TRPM7 [PMID 32080757, 36094808]; TRPV1 [PMID 19159656, 23618096, 26599707]; TRPV5 [PMID 23968883, 36094808]; TRPV6 [PMID 21146870, 23968883, 36094808]; TYR [PMID 18214930, 20685355].
IL4 has its state changed by UBE2E2 [PMID 19159656, 23618096, 27281273]; VEGFA [PMID 15788148, 21681689]; VPS26A [PMID 19159656, 23618096, 27281273]; XPC [PMID 19159656, 23618096, 26655675].
IL4 is affected by (+)-trans-(S)-allethrin [PMID 9860237, 10414782]; 1-chloro-2,4,6-trinitrobenzene [PMID 12188032, 15734285, 16442096, 18854230]; 15-deoxy-delta(12,14)-prostaglandin J2 [PMID 23688403]; 17beta-estradiol [PMID 30017638]; 2,3,7,8-tetrachlorodibenzodioxine [PMID 15899923]; 2,4,6-trinitrobenzenesulfonic acid [PMID 15973123, 27783946]; 2-tert-butylhydroquinone [PMID 34023435]; 3-isobutyl-1-methyl-7H-xanthine [PMID 11886533]; 4'-hydroxydiclofenac [PMID 29777833]; 4,4'-diaminodiphenylmethane [PMID 9034685]; 4-nonylphenol [PMID 20194071]; 5-azacytidine [PMID 18158872]; 6alpha-methylprednisolone [PMID 11997017]; 8-Br-cAMP [PMID 22079614]; 9-cis-retinoic acid [PMID 17118196]; Arsenic [PMID 23962110]; Arsenic Trioxide [PMID 18357729, 29950232]; BAPTA [PMID 20371970]; Calcimycin [PMID 1371491, 12789233, 17950587, 21515303]; Chitosamine [PMID 21284687]; DDE [PMID 12696651]; DDT [PMID 12696651]; Delta(9)-tetrahydrocannabinol [PMID 12446015, 16434616, 17041005]; Eicosapentaenoic Acid [PMID 16305726]; Flavonoids analog [PMID 15465739].
IL4 is affected by Glucosamine [PMID 21284687]; Gold [PMID 36057382]; Honokiol [PMID 15802533]; Itraconazole [PMID 11886533, 15284827, 23688403]; Luliconazole [PMID 23688403]; Monobutylphthalate [PMID 12423647]; N,N,N',N'-tetrakis(2-pyridylmethyl)ethylenediamine [PMID 19013360]; N-[2-(4-bromocinnamylamino)ethyl]isoquinoline-5-sulfonamide [PMID 11886533, 12230500]; N-acetyl-L-cysteine [PMID 26138014, 27634759]; PCB138 [PMID 11266329]; Resveratrol [PMID 24832111]; Ro 41-5253 [PMID 16872382]; Rosiglitazone [PMID 17445473]; SB 203580 [PMID 19100307, 23965172]; SB-202190 [PMID 16045735]; SR 144528 [PMID 12446015]; Sodium salicylate [PMID 19767084]; Terfenadine [PMID 10469039, 12925206]; Vanadium [PMID 28424066]; Zinc deficiency [PMID 16979875]; acetone [PMID 21252390]; acetylsalicylic acid [PMID 11238116, 19767084, 20921925]; albuterol [PMID 18076728]; alclometasone dipropionate [PMID 11407316]; all-trans-retinoic acid [PMID 15189689, 15996861, 16872382, 17118196].
IL4 is affected by alpha-linolenic acid [PMID 16305726]; aluminium hydroxide [PMID 9328138, 11160013, 18390722]; amiodarone [PMID 25073960]; amorolfine [PMID 23688403]; apigenin [PMID 16343431, 36350155]; asbestos [PMID 18795166, 25162674]; azathioprine [PMID 19584951]; bazedoxifene [PMID 24456369]; beclomethasone [PMID 18076728]; benzo[a]pyrene [PMID 22562770, 27901495]; beta-endorphin [PMID 23965172]; betamethasone valerate [PMID 11407316]; bexarotene [PMID 15781672]; bis(2-ethylhexyl) phthalate [PMID 19382104, 20082445]; bisphenol A [PMID 12709020, 19415476, 20553123, 25181051, 31601247, 31714645 and 2 more]; bucladesine [PMID 11886533, 12230500]; buprenorphine [PMID 23965172]; butenafine [PMID 23688403]; cadmium atom [PMID 36094808]; cadmium dichloride [PMID 26138014]; calcitriol [PMID 22615136]; carbon monoxide [PMID 33603036]; chlorpyrifos [PMID 19589100]; chromium(6+) [PMID 19051261]; chrysin [PMID 21515303].
IL4 is affected by ciprofloxacin [PMID 16006447]; cisplatin [PMID 21765211]; cladribine [PMID 9751108]; clarithromycin [PMID 16006447]; cobalt atom [PMID 17291400]; cocaine [PMID 16766138]; colforsin daropate hydrochloride [PMID 11886533]; copper(II) sulfate [PMID 29031483]; cordycepin [PMID 19051361]; cyclopentanes [PMID 12112628]; cyclosporin A [PMID 1371491]; cyfluthrin [PMID 12755381]; deoxynivalenol [PMID 8560498, 9194413, 9707511, 22846391, 25701311]; dexamethasone [PMID 7988651, 10596698, 12077271, 16045735, 16321374, 18357729]; diazinon [PMID 17499902, 19589100, 35934178]; dioxygen [PMID 34023435]; dipotassium bis[mu-tartrato(4-)]diantimonate(2-) trihydrate [PMID 29031483]; diuron [PMID 35967413]; docosahexaenoic acid [PMID 16305726]; doxorubicin [PMID 27634759]; dydrogesterone [PMID 16045524, 16389545]; emamectin benzoate [PMID 36269090]; epinastine [PMID 16534218]; fentanyl [PMID 23965172]; fisetin [PMID 12789233, 16343431].
IL4 is affected by fluoranthene [PMID 18434080]; fluticasone [PMID 10075860]; formoterol fumarate [PMID 18076728]; fragrance [PMID 24768652]; gadodiamide [PMID 19404939]; gadolinium trichloride [PMID 19404939]; gemcitabine [PMID 20531411]; glutathione [PMID 18214930, 27634759]; helenalin [PMID 23688403]; heroin [PMID 16766138]; imiquimod [PMID 34740670]; indometacin [PMID 15135802]; ionomycin [PMID 10820229, 17572062, 17685462, 19277450, 25073960, 29777833]; iron(2+) sulfate (anhydrous) [PMID 15963385]; isoprenaline [PMID 24286936]; kaempferol [PMID 12789233]; ketoconazole [PMID 11886533, 12230500, 15284827, 23688403]; ketorolac [PMID 19767084]; leflunomide [PMID 16045735, 26091108]; linoleic acid [PMID 16305726]; lipopolysaccharide [PMID 17400256, 18390722, 18437699, 19020770, 20049214, 20600710 and 5 more]; loperamide [PMID 23965172]; luteolin [PMID 12755373, 16343431, 16601352]; mercury dichloride [PMID 7657819, 7867075, 8560497, 9376071, 9647229, 11222498 and 3 more]; methadone [PMID 23965172].
IL4 is affected by methotrexate [PMID 17400583, 19100307]; methyl isocyanate [PMID 19295137]; methylarsonous acid [PMID 20045430]; methylmercury compound [PMID 18075863, 21868305]; miconazole [PMID 11886533, 15284827]; mifepristone [PMID 16045524]; morphine [PMID 16210602, 23965172]; moxifloxacin [PMID 16006447]; naphthalene [PMID 12112628]; nickel atom [PMID 24768652]; nickel dichloride [PMID 18437699]; nickel sulfate [PMID 10929769, 11145678]; nitroprusside [PMID 9201699]; oligosaccharide [PMID 15526371]; ozone [PMID 33603036]; paracetamol [PMID 26690555]; paraquat [PMID 36108500]; patulin [PMID 12112629]; perfluorooctane-1-sulfonic acid [PMID 21075133]; perfluorooctanoic acid [PMID 21075133]; phorbol 13-acetate 12-myristate [PMID 1371491, 10428506, 12755381, 16979875, 17572062, 17685462 and 4 more]; phthalic anhydride [PMID 10637130, 14599759, 21252390]; piperonyl butoxide [PMID 10414782]; poly(I:C) [PMID 23618096, 30017638, 30836164, 34740670]; polycyclic arene [PMID 25048800].
IL4 is affected by polyphenol [PMID 15465739]; polyphosphates [PMID 27458080]; prednisolone [PMID 15821026]; prednisone [PMID 19584951]; progesterone [PMID 22615136]; prostaglandin E2 [PMID 15788148]; pyrene [PMID 10756232]; quercetin [PMID 12431781, 12789233]; raloxifene hydrochloride [PMID 24456369]; ribavirin [PMID 9722937, 10190717, 10770762]; ricinoleic acid [PMID 7544037]; salicylic acid [PMID 11238116]; simvastatin [PMID 18453621]; sodium arsenite [PMID 21281968, 29031483]; sodium dichromate [PMID 17685462]; sodium stibogluconate [PMID 20102417]; synephrine [PMID 25111027]; tacrolimus hydrate [PMID 1371491, 10685002, 11407316]; tamoxifen [PMID 15590111]; terbinafine [PMID 11886533, 15284827, 23688403]; theophylline [PMID 10596698]; titanium dioxide [PMID 19695317]; tofacitinib [PMID 21383241]; tolnaftate [PMID 11886533, 15284827]; toluene 2,4-diisocyanate [PMID 10637130, 11243917, 11467998, 11708898, 12356572, 12789230 and 18 more].
IL4 is affected by trimellitic anhydride [PMID 10637130, 11708898, 14599759, 19042193, 19042947, 21252390]; valproic acid [PMID 29154799]; zearalenone [PMID 27757495]; zidovudine [PMID 23962110].
IL4 is in a complex with CEBPB.